GW 6471
KEGG compound C15620

## Properties
* Formula: C35H36F3N3O5
* Exact mass: 635.2607
* Mol weight: 635.6727

## Cross-references
* CAS: 436159-64-7
* PubChem: 17396611
* ChEBI: 79989
* NIKKAJI: J1.701.785C
